Organism: Homo sapiens
Source: DIANA-TarBase

Experimentally supported targets (11):
ADAM17, NUFIP2, TLNRD1, TNPO3, INHBA, ZDHHC21, KAT6A, TRIM44, TMEM245, RTL8A, PNISR

microRNA: hsa-miR-548aa
